Data on one enzyme class from the literature (BRENDA)
Natural substrates and products in Larrea tridentata: 3'-hydroxy-larreatricin + O2 -> 3,3'-dihydroxylarreatricin (3-hydroxylation) [Sullivan 2015]; 3-hydroxy-larreatricin + O2 -> 3,3'-dihydroxylarreatricin (3'-hydroxylation) [Sullivan 2015]; larreatricin + O2 -> 3'-hydroxy-larreatricin (3'-hydroxylation) [Sullivan 2015]; larreatricin + O2 -> 3-hydroxy-larreatricin (3-hydroxylation) [Sullivan 2015]; the Larrea tridentate PPO gene product acts as a (+)-larreatricin 3'-hydroxylase in vivo [Sullivan 2015]
Substrates and products in Larrea tridentata: (+)-larreatricin + O2 + AH2 -> (+)-3-hydroxylarreatricin + A + H2O (product: enzyme cataylzes the enantio-specific conversion of (+)-larreatricin into (+)-3-hydroxylarreatricin, with the regiochemistry of catalysis being unambiguously established. The corresponding (-)-enantiomer does not serve as a substrate) [Cho 2003]; the purified larreatricin-3'-hydroxylase catalyzes a highly enantiospecific reaction [Sullivan 2015]
Metals and ions in Larrea tridentata: Cu2+ (a copper-containing enzyme) [Sullivan 2015]
Specific activity in Larrea tridentata: 2.2 µmol/min/mg (pH 7.0, 30°C) [Cho 2003]
Localisation in Larrea tridentata: chloroplast (Larrea tridentata PPO contains N-terminal sequences predicting its localization to the chloroplast thylakoid lumen) [Sullivan 2015]; thylakoid [Sullivan 2015]
Post-translational modification in Larrea tridentata: proteolytic modification (enzyme is subject to posttranslational processing by removal of an 8.7-kDa N-terminal transit peptide, residues 1-79, and an 17-kDa COOH-terminal peptide, residues 432584) [Cho 2003]
Subunits in Larrea tridentata: x * 43000, SDS-PAGE, x * 66352, calculated [Cho 2003]
Molecular weight in Larrea tridentata: 43000 Da (x * 43000, SDS-PAGE, x * 66352, calculated) [Cho 2003]; 66352 Da (x * 43000, SDS-PAGE, x * 66352, calculated) [Cho 2003]
Cloning in Larrea tridentata: gene PPO, DNA and amino acid sequence determination and analyis [Sullivan 2015]

Enzyme: EC 1.14.99.47: (+)-larreatricin hydroxylase.
Synonyms: PPO
Protein in Larrea tridentata: Q6UIL3 [Cho 2003, Sullivan 2015]
Names used in Larrea tridentata: PPO [Cho 2003]; larreatricin 3'-hydroxylase [Sullivan 2015]; larreatricin 3-hydroxylase [Sullivan 2015]; cf. EC 1.14.18.1 [Sullivan 2015]

References:
[Cho 2003] Cho, M.H.; Moinuddin, S.G.; Helms, G.L.; Hishiyama, S.; Eichinger, D.; Davin, L.B.; Lewis, N.G. (+)-Larreatricin hydroxylase, an enantio-specific polyphenol oxidase from the creosote bush (Larrea tridentata) (2003), Proc. Natl. Acad. Sci. USA, 100, 10641-10646.
[Sullivan 2015] Sullivan, M. Beyond brown polyphenol oxidases as enzymes of plant specialized metabolism (2015), Front. Plant Sci., 5, 1-7 .